Pathway figure: Functional Organization of the S. cerevisiae Phosphorylation Network
Paper: Functional Organization of the S. cerevisiae Phosphorylation Network. Dorothea Fiedler, et al. Cell. ;136(5):952-963. PMC2856666, Figure 2
Text mining of the figure suggests these Homo sapiens genes: STK24, SF3B1, PPP4R3A

Caption: a) A network diagram of characterized phosphorylation and dephosphorylation events between kinases and their substrates (green arrows) and phosphatases and their substrates (red arrows), manually curated from the literature (see ). Below this are specific examples of kinase-substrate (1) and phosphatase-substrate relationships (2), and cases where two kinases (3), two phosphatases (4) or one kinase and one phosphatase (5) target one or more substrates. Blue and yellow edges correspond to negative and positive genetic interactions, respectively. The thickness of the edge correlates with the strength of the genetic interaction. b) Ratios of highly positive (S ≥ 2.0) to negative (S ≤ −2.5) genetic interactions (P to N ratio). Above dashed line: The P to N ratios of previously published datasets (early secretory pathway (ESP)() and chromosome function()), the signaling E-MAP, only protein kinases and protein phosphatases (K vs. K or P vs. P), and protein kinases versus protein phosphatases (K vs. P) are presented. Below dashed line: The P to N ratios for known kinase-substrate and phosphatase-substrate pairs (K → S, P → S) (out of these 252 relationships that we genetically tested, we observed significant genetic interactions (positive and negative) for 25 of them (10%)), as well as kinase-kinase, phosphatase-phosphatase (K,K → S; P,P → S) and kinase-phosphatase pairs (K,P → S) that share one or more substrates are shown. To obtain these ratios and subsequent p-values, we also included regulatory subunits known to direct kinase/phosphatase activity towards specific substrates (see Methods and ).
